EC 2.7.4.14: UMP/CMP kinase (BRENDA) (part 2 of 2)
Reaction: ATP + UMP = ADP + UDP
Cloning in Homo sapiens: expression in Escherichia coli. The 228-aa and the 196-11 form are expressed as His-tagged fusion protein. The 196-aa UMP/CMP kinase is the actual form of the enzyme [Van Rompay 1999, Liou 2002]; expression of His-tagged UMP-CMP kinase and UMP-CMP kinase fusion protein with glutathione S-transferase [Pasti 2003]; overexpression in Escherichia coli, wild type and selenomethionine labelled protein [Topalis 2007a]; overexpression in Escherichia coli [Alexandre 2007a]; transient expression of wild-type and mutant DCK/CMPK enzymes in COS-1 cells [Kocabas 2008]; UMP-CMPK2, DNA and amino acid sequence determination and analysis, phylogenetic analysis, expression of His6-tagged mutant UMP-CMPK2DELTA21, lacking the mitochondrial targeting sequence, in Spodoptera frugiperda Sf9 cells using the baculovirus transfection system, expression of GFP-tagged wild-type and E448G mutant enzymes in HeLa cells [Xu 2008]; expressed in HCT-8 cell [Liou 2010]; gene CMPK1, genotyping in cervical tumour cell lines [Topalis 2016]; gene CMPK1 [Liu 2016]
Purification in Homo sapiens: partial, two allelic gene products UMPK1 and UMPK2 [Teng 1976]; of the recombinant protein [Topalis 2007a]; of the recombinant proteins [Alexandre 2007a]; recombinant His6-tagged mutant UMP-CMPK2DELTA21 from Spodoptera frugiperda Sf9 cells by affinity chromatography [Xu 2008]
Application in Homo sapiens: medicine (screening of acyclic phosphonate analogs to find antimetabolites for antivirus and anticancer therapies) [Topalis 2007a]; diagnostics (UMP-CMP kinase (CMPK1) as a prognostic marker for triple negative breast cancer. Analysis of 461 breast adenocarcinoma samples, overview. While cytoplasmic CMPK1 does not show any association to metastasis free survival (MFS), nuclear CMPK1 is associated to poor prognosis independently from other prognostic factors in stratified Cox regression analyses) [Liu 2016]; medicine (lipopolysaccharide-induced human chorionic trophoblast HTR8/SVneo cell model to mimic missed abortion in vitro. CMPK2 expression and NLRP3 inflammasome activation, downstream pro-IL-18 and pro-IL-1beta expression, and IL-18 and IL-1beta release, are all significantly increased in missed abortion tissues or LPS-induced HTR8/SVneo cells. Pigment epithelium-derived factor reverses the increase in CMPK2 expression and activation of the NLRP3 inflammasome axis and downregulates the production of mitochondrial reactive oxygen species and mitochondrial DNA release) [Zhang 2020]
Names used in Homo sapiens: cytidylate kinase [Topalis 2007a, Alexandre 2007a, Liou 2010]; UCK [Topalis 2007a, Alexandre 2007a]; UMP-CMP kinase [Topalis 2007a, Alexandre 2007a, Topalis 2007b, Alexandre 2007b, Liu 2016]; CMPK [Kocabas 2008, Tsao 2015]; cytidine monophosphate kinase [Kocabas 2008]; dCK [Kocabas 2008]; deoxycytidine kinase [Kocabas 2008]; mitochondrial UMP-CMPK2 belongs to a distinct nucleoside monophosphate kinase family, closer to thymidylate kinase than to cytosolic UMP-CMP kinase [Xu 2008]; nucleoside monophosphate kinase [Xu 2008, Alexandre 2007b]; UMP-CMP kinase 2 [Xu 2008]; UMP-CMPK2 [Xu 2008]; UMP/CMP kinase [Liou 2010]; CMP kinase [Tsao 2015]; CMP/UMP kinase [Tsao 2015]; CMPK1 [Topalis 2016, Liu 2016, Chen 2017]; UMP/CMP kinase 1 [Topalis 2016, Chen 2017]; UMP/CMPK1 [Topalis 2016]

Protein in Rattus norvegicus: studied in [Orengo 1978, Maness 1976, Maness 1975, Kobayashi 1977, Seagrave 1986, Seagrave 1987]
Reaction and mechanism in Rattus norvegicus: ATP + UMP = ADP + UDP (reaction mechanism is sequential and nonequilibrium in nature, substrates bind to the enzyme in a random order, substrate binding is cooperative) [Seagrave 1987]
Substrates and products in Rattus norvegicus: ATP + CMP -> ADP + CDP [Orengo 1978, Maness 1975]; ATP + dCMP -> ADP + dCDP [Orengo 1978, Maness 1975]; ATP + UMP -> ADP + UDP [Orengo 1978, Maness 1975]; dATP + CMP -> dADP + CDP [Orengo 1978, Maness 1975]; dATP + dCMP -> dADP + dCDP [Orengo 1978, Maness 1975]; dATP + UMP -> dADP + ADP [Orengo 1978, Maness 1975]; dCTP + CMP -> dCDP + CDP [Orengo 1978, Maness 1975]; ITP + UMP -> IDP + UDP [Orengo 1978, Maness 1975]; CTP + CMP -> CDP + CDP [Maness 1975]; dGTP + CMP -> dGDP + CDP [Maness 1975]; dTTP + CMP -> dTDP + CDP [Maness 1975]; dUTP + CMP -> dUDP + CDP [Maness 1975]; GTP + CMP -> GDP + CDP [Maness 1975]; ITP + CMP -> IDP + CDP [Maness 1975]; UTP + CMP -> UDP + CDP [Maness 1975]; XTP + CMP -> XDP + CDP [Maness 1975]
Metals and ions in Rattus norvegicus: Ca2+ (required for the phosphorylation of CMP, IUMP and dCMP by either ATP or dCTP. With CMP as phosphate acceptor and ATP as phosphate donor, Mn2+, Ni2+ and Ca2+ are able to substitute for Mg2+ but are less effective. The relative rates are Mg2+ (100%), Mn2+ (42%), Ni2+ (16%), and Ca2+ (13%)) [Orengo 1978]; Mg2+ (required for the phosphorylation of CMP, IUMP and dCMP by either ATP or dCTP. With CMP as phosphate acceptor and ATP as phosphate donor, Mn2+, Ni2+ and Ca2+ are able to substitute for Mg2+ but are less effective. The relative rates are Mg2+ (100%), Mn2+ (42%), Ni2+ (16%), and Ca2+ (13%)) [Orengo 1978]; Mn2+ (required for the phosphorylation of CMP, IUMP and dCMP by either ATP or dCTP. With CMP as phosphate acceptor and ATP as phosphate donor, Mn2+, Ni2+ and Ca2+ are able to substitute for Mg2+ but are less effective. The relative rates are Mg2+ (100%), Mn2+ (42%), Ni2+ (16%), and Ca2+ (13%)) [Orengo 1978]; Na2SO4 (250 mM, stimulates) [Orengo 1978]; NaCl (250 mM, stimulates) [Orengo 1978]; Ni2+ (required for the phosphorylation of CMP, IUMP and dCMP by either ATP or dCTP. With CMP as phosphate acceptor and ATP as phosphate donor, Mn2+, Ni2+ and Ca2+ are able to substitute for Mg2+ but are less effective. The relative rates are Mg2+ (100%), Mn2+ (42%), Ni2+ (16%), and Ca2+ (13%)) [Orengo 1978]; Mg2+ (required for phosphorylation of CMP, UMP and dCMP by either ATP or dCTP) [Maness 1975]; Mn2+ (with CMP as phosphate donor, Mn2+, Ni2+ and Ca2+ are able to substitute for Mg2+, 100%, Mn2+, 42%, Ni2+, 15% and Ca2+, 13%) [Maness 1975]
Activators (+) in Rattus norvegicus: thioredoxin (activity is strictly dependent upon sulfhydryl reducing agents. Reduced thioredoxin is by far the most effective) [Orengo 1978, Maness 1975]; 2-mercaptoethanol (at 5 mM: reduction in molecular weight from approximately 53000 Da to 17000 Da. This low molecular weight form is partially active in the presence of 2-mercaptoethanol. In absence of 2-mercaptoethanol the low molecular weight form is inactive. At 50 mM: full reactivation of the CMP(ATP) kinase activity followed by dCMP(ATP) and CMP(dCTP)) [Maness 1976]; thioredoxin (activates) [Maness 1976]; 2-mercaptoethanol (activates) [Maness 1975]; dithiothreitol (activates) [Maness 1975]; glutathione (activates) [Maness 1975]; L-Cys (activates) [Maness 1975]; reduced DL-alpha-lipoic acid (activates) [Maness 1975]; NADPH (NADPH-dependent activation system is composed of at least two protein factors: one is heat-stable and the other is indistinguishable from NADPH-dependent disulfide reductase) [Kobayashi 1977]
Inhibitors (-) in Rattus norvegicus: CMP (above 0.13 mM, substrate inhibition) [Orengo 1978, Maness 1975]; F- (complete inhibition at 25 mM) [Orengo 1978]; no substrate inhibition with 3 mM dCMP and 1 mM UMP [Orengo 1978, Maness 1975]; NaClO (250 mM) [Orengo 1978]; NaSCN (250 mM) [Orengo 1978]; iodoacetamide [Maness 1976]; DTNB (0.009 mM, 50% inhibition) [Seagrave 1986]; iodoacetate (0.05 mM, 50% inhibition) [Seagrave 1986]; NEM (0.035 mM, 50% inhibition) [Seagrave 1986]; p-hydroxymercuribenzoate (0.02 mM, 50% inhibition) [Seagrave 1986]; p-Hydroxymercuriphenyl sulfonate (0.02 mM, 50% inhibition) [Seagrave 1986]; ADP [Seagrave 1987]; UDP (product inhibition) [Seagrave 1987]
KM in Rattus norvegicus: 0.0053 mM for CMP (reaction with ATP, enzyme from Novikoff ascites hepatoma) [Orengo 1978]; 0.027 mM for dCMP (reaction with dATP, liver enzyme) [Orengo 1978]; 0.03 mM for CMP (reaction with ATP, liver enzyme) [Orengo 1978]; 0.04 mM for UMP (reaction with ATP, liver enzyme) [Orengo 1978]; 0.043 mM for UMP (reaction with ATP, enzyme from Novikoff ascites hepatoma) [Orengo 1978]; 0.053 mM for UMP (reaction with dATP, liver enzyme) [Orengo 1978]; 0.074 mM for dATP (reaction with CMP, liver enzyme) [Orengo 1978]; 0.134 mM for ATP (reaction with dCMP, enzyme from Novikoff ascites hepatoma) [Orengo 1978]; 0.32 mM for ATP (reaction with CMP, liver enzyme) [Orengo 1978]; 0.42 mM for dATP (reaction with UMP, liver enzyme) [Orengo 1978]; 0.58 mM for ATP (reaction with UMP, liver enzyme) [Orengo 1978]; 0.61 mM for dATP (reaction with dCMP, liver enzyme) [Orengo 1978]; 0.68 mM for ATP (reaction with dCMP, liver enzyme) [Orengo 1978]; 0.715 mM for dCMP (reaction with ATP, enzyme from Novikoff ascites hepatoma) [Orengo 1978]; 0.82 mM for dCTP (reaction with CMP, liver enzyme) [Orengo 1978]; 0.98 mM for CMP (reaction with dCTP, liver enzyme) [Orengo 1978]; 1.1 mM for dCMP (reaction with dATP, liver enzyme) [Orengo 1978]; 2.77 mM for dCMP (reaction with ATP, liver enzyme) [Orengo 1978]; 0.027 mM for dCMP [Maness 1975]; 0.03 mM for CMP [Maness 1975]; 0.04 mM for UMP [Maness 1975]; 0.053 mM for UMP [Maness 1975]; 0.98 mM for CMP [Maness 1975]; 2.77 mM for dCMP [Maness 1975]; 0.067 mM for ATP (pH 7.1, 37°C) [Seagrave 1987]; 0.13 mM for CMP (pH 7.1, 37°C) [Seagrave 1987]; 0.35 mM for ATP (pH 7.1, 37°C) [Seagrave 1987]; 1.4 mM for UMP (pH 7.1, 37°C) [Seagrave 1987]
Specific activity in Rattus norvegicus: 4.2 µmol/min/mg (reaction with CMP and ATP) [Orengo 1978]; 4.98 µmol/min/mg (reaction with dCMP and ATP) [Orengo 1978]; 8.76 µmol/min/mg (reaction with UMP and dCMP) [Orengo 1978]; 30 µmol/min/mg [Orengo 1978]; 30.17 µmol/min/mg [Maness 1975]
Source tissue in Rattus norvegicus: liver [Orengo 1978, Maness 1976, Maness 1975, Kobayashi 1977]; Novikoff ascites hepatoma cell [Orengo 1978]; bone marrow [Seagrave 1986, Seagrave 1987]
Molecular weight in Rattus norvegicus: 22500 Da (sucrose density gradient centrifugation) [Seagrave 1986]; 26000 Da (gel filtration) [Seagrave 1986]
pI in Rattus norvegicus: 4.7-4.8 (isoelectric focusing) [Seagrave 1986]
Thermal stability in Rattus norvegicus: 4 °C (24 h, in absence of dithiothreitol the purified enzyme shows considerable loss of activity) [Seagrave 1986]
Stability in Rattus norvegicus: the enzyme is unstable when fully activated, anions promoting hydrophobic interactions stabilize the active conformation [Maness 1976]; dialysis against 20 mM phosphate, 1 mM MgCl2, 20% ethylene glycol, pH 8.0, 90% loss of activity [Seagrave 1986]; freeze-thawing inactivates [Seagrave 1986]
Storage in Rattus norvegicus: -20°C, in 25 mM Tris-acetate buffer, pH 7.5, 50 mM 2-mercaptoethanol, 50% glycerol, stable for at least 2 months [Orengo 1978]; -80°C, up to 12 months [Seagrave 1986]; 4°C, considerable loss of activity within 24 h, DTT stabilizes, more stable in 20 mM phosphate buffer, pH 8 than in Tris-HCl buffer [Seagrave 1986]

Protein in Arabidopsis thaliana: UMK3 (O04905) [Zhou 1998a]; studied in [Zhou 1998b, Hewitt 2005]
Reaction and mechanism in Arabidopsis thaliana: ATP + UMP = ADP + UDP (random bi-bi mechanism) [Zhou 1998a]
Substrates and products in Arabidopsis thaliana: ATP + CMP -> ADP + CDP [Zhou 1998a, Zhou 1998b]; ATP + UMP -> ADP + UDP [Zhou 1998a, Zhou 1998b]
Inhibitors (-) in Arabidopsis thaliana: P1,P5-di(adenosine-5')pentaphosphate [Zhou 1998a]
Ki in Arabidopsis thaliana: 0.0012 mM for P1,P5-di(adenosine-5') pentaphosphate (versus ATP) [Zhou 1998a]; 0.00653 mM for P1,P5-di(adenosine-5') pentaphosphate (versus UMP) [Zhou 1998a]
KM in Arabidopsis thaliana: 0.029 mM for ATP (pH 6.5, when UMP is the other substrate) [Zhou 1998a]; 0.153 mM for UMP (pH 6.5) [Zhou 1998a]; 0.266 mM for CMP (pH 6.5) [Zhou 1998a]; 0.292 mM for ATP (pH 6.5, reaction with CMP) [Zhou 1998a]
kcat in Arabidopsis thaliana: 7.64 s-1 for UMP (pH 6.5) [Zhou 1998a]; 8.57 s-1 for CMP (pH 6.5) [Zhou 1998a]
Source tissue in Arabidopsis thaliana: seedling (growth for 14 days without phosphate, increase in enzyme transkript level, coordinate regulation of aspartate transcarbamoylase, ATCase, EC 2.1.3.2, carbamoyl phosphate synthetase, CPSase, EC 6.3.5.5, UMP synthase, EC 2.4.1.10, EC 4.1.1.23, uracil phosphoribosyltransferase, UPRTase, EC 2.4.2.9, UMP kinase, EC 2.7.4.14) [Hewitt 2005]
Variants in Arabidopsis thaliana: G21A (mutant enzyme is degraded during the purification phase) [Zhou 1998b]; G22A (mutant enzyme with decreased turnover-number/KmATP value. Turnover-number is 59% of that of the wild-type enzyme) [Zhou 1998b]; G24A (mutant enzyme with decreased turnover-number/KmATP value. Turnover-number is 48% of that of the wild-type enzyme) [Zhou 1998b]; G26A (mutant enzyme with decreased turnover-number/KmATP value) [Zhou 1998b]; G27R (mutant enzyme is degraded during the purification phase. Turnover-number is 45% of that of the wild-type enzyme) [Zhou 1998b]; K27E (mutant enzyme with 2600fold decreased turnover-number/KmATP value. Turnover-number is 21% of that of the wild-type enzyme) [Zhou 1998b]; K27M (mutant enzyme with 1000fold decreased turnover-number/KmATP value. Turnover-number is 22% of that of the wild-type enzyme) [Zhou 1998b]
Subunits in Arabidopsis thaliana: x * 22448, mass spectroscopy, calculation from nucleotide sequence [Zhou 1998a]
Molecular weight in Arabidopsis thaliana: 22448 Da (x * 22448, mass spectroscopy, calculation from nucleotide sequence) [Zhou 1998a]
pH optimum in Arabidopsis thaliana: 6.5 [Zhou 1998a]
Thermal stability in Arabidopsis thaliana: 58 °C (10 min, 50% loss of activity) [Zhou 1998a]
Cloning in Arabidopsis thaliana: cDNA is subcloned into pGEX-4T-3 and expressed as a glutathione S-transferase fusion protein in Escherichia coli [Zhou 1998a]

Protein in Saccharomyces cerevisiae: studied in [Kohno 1983]
Substrates and products in Saccharomyces cerevisiae: ATP + CMP -> ADP + CDP [Kohno 1983]; ATP + dCMP -> ADP + dCDP [Kohno 1983]; ATP + dUMP -> ADP + dUDP [Kohno 1983]; ATP + UMP -> ADP + UDP [Kohno 1983]
Metals and ions in Saccharomyces cerevisiae: Co2+ (divalent cation required, Mn2+ can substitute for Mg2+) [Kohno 1983]; Mg2+ (divalent cation required, Mg2+ is most effective) [Kohno 1983]; Mn2+ (divalent cation required, Mn2+ can substitute for Mg2+) [Kohno 1983]
Activators (+) in Saccharomyces cerevisiae: dithiothreitol (activates) [Kohno 1983]; dithiothreitol (1 mM, activates) [Kohno 1983]
Inhibitors (-) in Saccharomyces cerevisiae: CMP (competitive inhibition of UMP phosphorylation) [Kohno 1983]; dCMP (competitive inhibition of UMP phosphorylation) [Kohno 1983]; HgCl2 (0.1 mM, 88% inhibition) [Kohno 1983]; NEM (1.0 mM; 41% inhibition) [Kohno 1983]; PCMB (0.1 mM, 69% loss of activity) [Kohno 1983]
KM in Saccharomyces cerevisiae: 0.052 mM for UMP (pH 7.5, 25°C) [Kohno 1983]; 0.071 mM for CMP (pH 7.5, 25°C) [Kohno 1983]; 0.54 mM for dCMP (pH 7.5, 25°C) [Kohno 1983]; 8.5 mM for dUMP (pH 7.5, 25°C) [Kohno 1983]
Specific activity in Saccharomyces cerevisiae: 11.1 µmol/min/mg [Kohno 1983]
Molecular weight in Saccharomyces cerevisiae: 26000 Da (gel filtration) [Kohno 1983]
pH optimum in Saccharomyces cerevisiae: 7.5 (reaction with UMP and ATP) [Kohno 1983]
pH range in Saccharomyces cerevisiae: 4-9 (pH 4.0: about 40% of maximal activity, pH 9.0: about 65% of maximal activity, reaction with UMP and ATP) [Kohno 1983]
pH stability in Saccharomyces cerevisiae: 7 (at pH 7.0, the enzyme is most stable when kept at 4°C) [Kohno 1983]
Thermal stability in Saccharomyces cerevisiae: 4 °C (at pH 7 the enzyme is most stable when kept at 4°C) [Kohno 1983]

Protein in Tetrahymena pyriformis: studied in [Ruffner 1969, Anderson 1978, Gravey 1973]
Reaction and mechanism in Tetrahymena pyriformis: ATP + UMP = ADP + UDP (reaction proceeds by a sequential mechanism, a ternary complex of the enzyme with both substrates is formed as the central intermediate in the reaction) [Gravey 1973]
Substrates and products in Tetrahymena pyriformis: ATP + CMP -> ADP + CDP [Ruffner 1969, Anderson 1978]; ATP + dCMP -> ADP + dCDP [Ruffner 1969, Anderson 1978]; ATP + UMP -> ADP + UDP [Ruffner 1969, Anderson 1978]; dATP + UMP -> dADP + ADP (dATP shows 10% of the activity with ATP) [Anderson 1978]
Inhibitors (-) in Tetrahymena pyriformis: ADP [Ruffner 1969]; CDP (competitive) [Ruffner 1969]; dADP [Ruffner 1969]; dCDP [Ruffner 1969]; dTDP [Ruffner 1969]; CDP (competitive withCMP) [Anderson 1978]; MgATP2- (competitive with UMP) [Gravey 1973]
KM in Tetrahymena pyriformis: 0.5 mM for ATP [Anderson 1978]; 0.8 mM for CMP [Anderson 1978]; 1.25 mM for CMP [Anderson 1978]
Specific activity in Tetrahymena pyriformis: 27.5 µmol/min/mg [Ruffner 1969, Anderson 1978]
pH optimum in Tetrahymena pyriformis: 7-8 [Ruffner 1969, Anderson 1978]
pH range in Tetrahymena pyriformis: 6.2-8.6 (50% of maximal activity at pH 6.2 and at pH 8.6) [Ruffner 1969]
Stability in Tetrahymena pyriformis: bovine serum albumin, 0.1 mg/ml, is completely effective in preventing the loss of activity in the dilute preparation [Ruffner 1969]; three-fold dilution of a preparation of 0.2 mg of protein per ml results in less of 50% of the activity in 1 h [Ruffner 1969, Anderson 1978]
Storage in Tetrahymena pyriformis: 4°C, 0.2 mg/ml, 2 weeks, 20% loss of activity [Ruffner 1969]

Protein in Dictyostelium sp.: studied in [Pasti 2003]
Substrates and products in Dictyostelium sp.: ATP + ara-CMP -> ADP + ara-CDP [Pasti 2003]; ATP + cCMP -> ? [Pasti 2003]; ATP + CMP -> ADP + CDP [Pasti 2003]; ATP + L-(-)-2',3'-dideoxy-3'-thia-CMP -> ADP + L-(-)-2',3'-dideoxy-3'-thia-CDP [Pasti 2003]; ATP + UMP -> ADP + UDP [Pasti 2003]
KM in Dictyostelium sp.: 0.2 mM for CMP (pH 7.4, 37°C) [Pasti 2003]; 0.2 mM for UMP (pH 7.4, 37°C) [Pasti 2003]; 2 mM for beta-L-2',3'-dideoxy-3'-thiacytidine monophosphate (pH 7.4, 37°C) [Pasti 2003]; 2 mM for cCMP (pH 7.4, 37°C) [Pasti 2003]
kcat in Dictyostelium sp.: 10 s-1 for beta-L-2',3'-dideoxy-3'-thiacytidine monophosphate (pH 7.4, 37°C) [Pasti 2003]; 22 s-1 for dCMP (pH 7.4, 37°C) [Pasti 2003]; 217 s-1 for UMP (pH 7.4, 37°C) [Pasti 2003]; 410 s-1 for CMP (pH 7.4, 37°C) [Pasti 2003]

Protein in Dictyostelium discoideum: studied in [Hutter 2000]; pyrK (P20425) [Lorenz 2008]
Reaction and mechanism in Dictyostelium discoideum: ATP + UMP = ADP + UDP (the mechanism is analogous to the phosphoryl transfer mechanism in cAMP-dependent protein kinase that phosphorylates the hydroxyl groups of serine residues) [Hutter 2000]
Substrates and products in Dictyostelium discoideum: ATP + CMP -> ADP + CDP [Hutter 2000]
Subunits in Dictyostelium discoideum: x * 22000 [Lorenz 2008]; UmpK tertiary structure and protein folding kinetics and mechanism, overview [Lorenz 2008]
Molecular weight in Dictyostelium discoideum: 22000 Da (x * 22000) [Lorenz 2008]
Renaturation in Dictyostelium discoideum: after treatment with urea, UmpK protein unfolding and refolding kinetics, and folding mechanism, overview [Lorenz 2008]
Names used in Dictyostelium discoideum: the enzyme belongs to the family of nucleoside monophosphate, NMP, kinases. These enzymes not only show high sequence and structure similarities but also share the alpha/beta-fold, a very common protein topology [Lorenz 2008]; UMP/CMP kinase [Lorenz 2008]; UMPK [Lorenz 2008]; uridine monophosphate/cytidine monophosphate kinase [Lorenz 2008]

Protein in Drosophila melanogaster: studied in [Curbo 2003]
Substrates and products in Drosophila melanogaster: ATP + CMP -> ADP + CDP [Curbo 2003]; ATP + dCMP -> ADP + dCDP [Curbo 2003]; ATP + dUMP -> ADP + dUDP [Curbo 2003]; ATP + UMP -> ADP + UDP [Curbo 2003]
KM in Drosophila melanogaster: 0.017 mM for dCMP (pH 8.0, 37°C) [Curbo 2003]; 0.023 mM for CMP (pH 8.0, 37°C) [Curbo 2003]; 0.095 mM for UMP (pH 8.0, 37°C) [Curbo 2003]; 0.43 mM for dUMP (pH 8.0, 37°C) [Curbo 2003]
Localisation in Drosophila melanogaster: mitochondrion (N-terminal signal targets the enzyme to mitochondria) [Curbo 2003]
Cloning in Drosophila melanogaster: expression in Escherichia coli [Curbo 2003]

Protein in Sus scrofa: studied in [Okajima 1998]
Substrates and products in Sus scrofa: ATP + CMP -> ADP + CDP [Okajima 1998]; ATP + UMP -> ADP + UDP [Okajima 1998]
kcat in Sus scrofa: 0.65 s-1 for UMP (pH 7.0, 25°C, AUA chimeric enzyme) [Okajima 1998]; 13.7 s-1 for UMP (pH 7.0, 25°C, UAU chimeric enzyme) [Okajima 1998]; 174 s-1 for UMP (pH 7.0, 25°C, UMP-CMP kinase) [Okajima 1998]
Source tissue in Sus scrofa: brain [Okajima 1998]
Variants in Sus scrofa: two types of chimeric enzymes have been constructed by genetic engineering of chicken cytosolic adenylate kinase and porcine brain UMP/CMP kinase. One designated as UAU carries an AMP-binding domain of AK in the remaining body of UMP/CMP kinase, and the other, designated as AUA, carries a UMP/CMP-binding domain in the remaining body of adenylate kinase. UAU is 4fold more active with AMP, 40fold less active with UMP, and 4fold less active with CMP than the parental UMP/CMP kinase, although AUA has considerably lowered reactivity for both AMP and UMP. AUA has a Tm-value 11°C lower than adenylate kinase, whereas UAU has a Tm-value similar to that of UMP/CMP kinase. Expression in Escherichia coli JM109 [Okajima 1998]
Thermal stability in Sus scrofa: 50 °C (midpoint denaturation temperature of the AUA chimeric enzyme) [Okajima 1998]; 51 °C (midpoint denaturation temperature of UMP/CMP kinase) [Okajima 1998]; 52 °C (midpoint denaturation temperature of the UAU chimeric enzyme) [Okajima 1998]

Protein in Escherichia coli: studied in [Hurwitz 1959]
Substrates and products in Escherichia coli: ATP + CMP -> ADP + CDP [Hurwitz 1959]; ATP + UMP -> ADP + UDP [Hurwitz 1959]
Storage in Escherichia coli: -10°C, 30% loss of activity within 2 months [Hurwitz 1959]
Purification in Escherichia coli: partial [Hurwitz 1959]

Protein in Mycoplasma mycoides: subsp. mycoides [Neale 1983]
Substrates and products in Mycoplasma mycoides: ATP + CMP -> ADP + CDP [Neale 1983]; ATP + dCMP -> ADP + dCDP (no evidence for reversal of the reaction) [Neale 1983]; ATP + dCMP => ADP + dCDP (no evidence for reversal of the reaction) [Neale 1983]

Protein in Bos taurus: studied in [Kikuchi 2019]
Source tissue in Bos taurus: granulocyte [Kikuchi 2019]
Names used in Bos taurus: CMPK2 [Kikuchi 2019]; cytidine/uridine monophosphate kinase 2 [Kikuchi 2019]

Protein in Escherichia coli B / ATCC 11303: studied in [Hurwitz 1959]
Substrates and products in Escherichia coli B / ATCC 11303: ATP + CMP -> ADP + CDP [Hurwitz 1959]; ATP + UMP -> ADP + UDP [Hurwitz 1959]

References:
[Neale 1983] Neale, G.A.M.; Mitchell, A.; Finch, L.R. Enzymes of pyrimidine deoxyribonucleotide metabolism in Mycoplasma mycoides subsp. mycoides (1983), J. Bacteriol., 156, 1001-1005.
[Ruffner 1969] Ruffner, B.W.; Anderson, E.P. Adenosine triphosphate: uridine monophosphate-cytidine monophosphate phosphotransferase from Tetrahymena pyriformis (1969), J. Biol. Chem., 244, 5994-6002.
[Hurwitz 1959] Hurwitz, J. The enzymatic incorporation of ribonucleotides into polydeoxynucleotide material (1959), J. Biol. Chem., 234, 2351-2358.
[Orengo 1978] Orengo, A.; Maness, P. Pyrimidine nucleoside monophosphate kinase from rat liver and rat Novikoff ascites hepatoma (EC 2.7.4.14) (1978), Methods Enzymol., 51, 321-331.
[Anderson 1978] Anderson, E.P. UMP-CMP kinase from Tetrahymena pyriformis (1978), Methods Enzymol., 51, 331-337.
[Maness 1976] Maness, P.; Orengo, A. Activation of rat liver pyrimidine nucleoside monophosphate kinase (1976), Biochim. Biophys. Acta, 429, 182-190.
[Maness 1975] Maness, P.; Orengo, A. A pyrimidine nucleoside monophosphate kinase from rat liver (1975), Biochemistry, 14, 1484-1489.
[Kobayashi 1977] Kobayashi, S.; Kanayama, K. NADPH activation of deoxycytidylate kinase in rat liver extract: involvement of an endogenous disulfide reductase system (1977), Biochem. Biophys. Res. Commun., 74, 1249-1255.
[Teng 1976] Teng, Y.S.; Chen, S.H.; Scott, C.R. Human erythrocyte pyrimidine nucleoside monophosphate kinase. Partial purification and properties of two allelic gene products (1976), J. Biol. Chem., 251, 4179-4183.
[Seagrave 1986] Seagrave, J.; Reyes, P. Pyrimidine nucleoside monophosphate kinase from rat bone marrow cells: chromatographic, electrophoretic, and sedimentation behavior of active and inactive enzyme forms (1986), Arch. Biochem. Biophys., 247, 76-83.
[Gravey 1973] Gravey, T.Q.; Millar, F.K.; Anderson, E.P. ATP:UMP-CMP phosphotransferase from Tetrahymena pyriformis. II. Kinetic studies and reaction mechanism with UMP (1973), Biochim. Biophys. Acta, 302, 38-49.
[Kohno 1983] Kohno, H.; Kumagai, H.; Tochikura, T. Purification and properties of pyrimidine nucleoside monophosphate kinase from baker‘s yeast (1983), Agric. Biol. Chem., 47, 19-24.
[Seagrave 1987] Seagrave, J.; Reyes, P. Pyrimidine nucleoside monophosphate kinase from rat bone marrow cells: a kinetic analysis of the reaction mechanism (1987), Arch. Biochem. Biophys., 254, 518-525.
[Hutter 2000] Hutter, M.C.; Helms, V. Phosphoryl transfer by a concerted reaction mechanism in UMP/CMP-kinase (2000), Protein Sci., 9, 2225-2231.
[Zhou 1998a] Zhou, L.; Lacroute, F.; Thornburg, R. Cloning, expression in Escherichia coli, and characterization of Arabidopsis thaliana UMP/CMP kinase (1998), Plant Physiol., 117, 245-254.
[Curbo 2003] Curbo, S.; Amiri, M.; Foroogh, F.; Johansson, M.; Karlsson, A. The Drosophila melanogaster UMP-CMP kinase cDNA encodes an N-terminal mitochondrial import signal (2003), Biochem. Biophys. Res. Commun., 311, 440-445.
[Van Rompay 1999] Van Rompay, A.R.; Johansson, M.; Karlsson, A. Phosphorylation of deoxycytidine analog monophosphates by UMP-CMP kinase: molecular characterization of the human enzyme (1999), Mol. Pharmacol., 56, 562-569.
[Okajima 1998] Okajima, T.; Fukamizo, T.; Goto, S.; Fukui, T.; Tanizawa, K. Exchange of nucleoside monophosphate-binding domains in adenylate kinase and UMP/CMP kinase (1998), J. Biochem., 124, 359-367.
[Zhou 1998b] Zhou, L.; Thornburg, R. Site-specific mutations of conserved residues in the phosphate-binding loop of the Arabidopsis UMP/CMP kinase alter ATP and UMP binding (1998), Arch. Biochem. Biophys., 358, 297-302.
[Liou 2002] Liou, J.Y.; Dutschman, G.E.; Lam, W.; Jiang, Z.; Cheng, Y.C. Characterization of human UMP/CMP kinase and its phosphorylation of D- and L-form deoxycytidine analogue monophosphates (2002), Cancer Res., 62, 1624-1631.
[Pasti 2003] Pasti, C.; Gallois-Montbrun, S.; Munier-Lehmann, H.; Veron, M.; Gilles, A.M.; Deville-Bonne, D. Reaction of human UMP-CMP kinase with natural and analog substrates (2003), Eur. J. Biochem., 270, 1784-1790.
[Hewitt 2005] Hewitt, M.M.; Carr, J.M.; Williamson, C.L.; Slocum, R.D. Effects of phosphate limitation on expression of genes involved in pyrimidine synthesis and salvaging in Arabidopsis (2005), Plant Physiol. Biochem., 43, 91-99.
[Topalis 2007a] Topalis, D.; Kumamoto, H.; Amaya Velasco, M.F.; Dugue, L.; Haouz, A.; Alexandre, J.A.; Gallois-Montbrun, S.; Alzari, P.M.; Pochet, S.; Agrofoglio, L.A.; Deville-Bonne, D. Nucleotide binding to human UMP-CMP kinase using fluorescent derivatives - a screening based on affinity for the UMP-CMP binding site (2007), FEBS J., 274, 3704-3714.
[Alexandre 2007a] Alexandre, J.A.; Roy, B.; Topalis, D.; Pochet, S.; Perigaud, C.; Deville-Bonne, D. Enantioselectivity of human AMP, dTMP and UMP-CMP kinases (2007), Nucleic Acids Res., 35, 4895-4904.
[Kocabas 2008] Kocabas, N.A.; Aksoy, P.; Pelleymounter, L.L.; Moon, I.; Ryu, J.S.; Gilbert, J.A.; Salavaggione, O.E.; Eckloff, B.W.; Wieben, E.D.; Yee, V.; Weinshilboum, R.M.; Ames, M.M. Gemcitabine pharmacogenomics: deoxycytidine kinase and cytidylate kinase gene resequencing and functional genomics (2008), Drug Metab. Dispos., 36, 1951-1959.
[Xu 2008] Xu, Y.; Johansson, M.; Karlsson, A. Human UMP-CMP kinase 2, a novel nucleoside monophosphate kinase localized in mitochondria (2008), J. Biol. Chem., 283, 1563-1571.
[Lorenz 2008] Lorenz, T.; Reinstein, J. The influence of proline isomerization and off-pathway intermediates on the folding mechanism of eukaryotic UMP/CMP kinase (2008), J. Mol. Biol., 381, 443-455.
[Topalis 2007b] Topalis, D.; Kumamoto, H.; Alexandre, J.A.; Dugue, L.; Pochet, S.; Berteina-Raboin, S.; Agrofoglio, L.A.; Deville-Bonne, D. Looking for new pyrimidine acyclic nucleotide analogues designed for phosphorylation by human UMP-CMP kinase (2007), Nucleosides Nucleotides Nucleic Acids, 26, 1369-1373.
[Alexandre 2007b] Alexandre, J.A.; Roy, B.; Topalis, D.; Perigaud, C.; Deville-Bonne, D. Enantio-selectivity of human nucleoside monophosphate kinases (2007), Nucleosides Nucleotides Nucleic Acids, 26, 1375-1379.
[Liou 2010] Liou, J.Y.; Lai, H.R.; Hsu, C.H.; Chang, W.L.; Hsieh, M.J.; Huang, Y.C.; Cheng, Y.C. Modulation of human UMP/CMP kinase affects activation and cellular sensitivity of deoxycytidine analogs (2010), Biochem. Pharmacol., 79, 381-388.
[Tsao 2015] Tsao, N.; Lee, M.H.; Zhang, W.; Cheng, Y.C.; Chang, Z.F. The contribution of CMP kinase to the efficiency of DNA repair (2015), Cell Cycle, 14, 354-363.
[Topalis 2016] Topalis, D.; Nogueira, T.C.; De Schutter, T.; El Amri, C.; Krecmerova, M.; Naesens, L.; Balzarini, J.; Andrei, G.; Snoeck, R. Resistance to the nucleotide analogue cidofovir in HPV(+) cells: a multifactorial process involving UMP/CMP kinase 1 (2016), Oncotarget, 7, 10386-10401.
[Liu 2016] Liu, N.Q.; De Marchi, T.; Timmermans, A.; Trapman-Jansen, A.M.; Foekens, R.; Look, M.P.; Smid, M.; van Deurzen, C.H.; Span, P.N.; Sweep, F.C.; Brask, J.B.; Timmermans-Wielenga, V.; Foekens, J.A.; Martens, J.W.; Umar, A. Prognostic significance of nuclear expression of UMP-CMP kinase in triple negative breast cancer patients (2016), Sci. Rep., 6, 32027.
[Kikuchi 2019] Kikuchi, M.; Kizaki, K.; Shigeno, S.; Toji, N.; Ishiguro-Oonuma, T.; Koshi, K.; Takahashi, T.; Hashizume, K. Newly identified interferon tau-responsive Hes family BHLH transcription factor 4 and cytidine/uridine monophosphate kinase 2 genes in peripheral blood granulocytes during early pregnancy in cows (2019), Domest. Anim. Endocrinol., 68, 64-72 .
[Zhang 2020] Zhang, X.; Zhang, K.; Zhang, Y. Pigment epithelium-derived factor facilitates NLRP3 inflammasome activation through downregulating cytidine monophosphate kinase 2 A potential treatment strategy for missed abortion (2020), Int. J. Mol. Med., 45, 1436-1446 .
[Chen 2017] Chen, S.; Wang, X.; Ye, X.; Ma, D.; Chen, C.; Cai, J.; Fu, Y.; Cheng, X.; Chen, Y.; Gong, X.; Jin, J. Identification of human UMP/CMP kinase 1 as doxorubicin binding target using protein microarray (2017), SLAS Discov., 22, 1007-1015 .